Sesquiterpenoid and triterpenoid biosynthesis (pathway)

ModelSEED model template for archaea, version 6. Each reaction is followed by the functional roles that bring it into a model.

Farnesyldiphosphate => PPi + H+ + Pentalenene (rxn01656; conditional)
Farnesyldiphosphate => PPi + H+ + Trichodiene (rxn01657; conditional)
Farnesyldiphosphate => PPi + H+ + Aristolochene (rxn01658; conditional)
Farnesyldiphosphate => PPi + H+ + (+)-delta-Cadinene (rxn01661; conditional)
H2O + Supraene <=> Tetrahymanol (rxn02064; conditional)
2-trans,6-trans-Farnesol <=> 2-cis,6-trans-Farnesol (rxn02338; conditional)
Squalene 2,3-oxide <=> Lupeol (rxn04327; conditional)
Squalene 2,3-oxide <=> beta-Amyrin (rxn04330; conditional)
Squalene 2,3-oxide <=> alpha-Amyrin (rxn04332; conditional)
Farnesyldiphosphate => PPi + H+ + Vetispiradiene (rxn04379; conditional)
Supraene <=> Diploptene (rxn05070; conditional)
H2O + Supraene <=> 22-Hopanol (rxn05071; conditional)
Farnesyldiphosphate => PPi + H+ + Amorpha-4,11-diene (rxn07446; conditional)
H2O + Farnesyldiphosphate => PPi + H+ + Germacradienol (rxn07462; conditional)
Farnesyldiphosphate => PPi + H+ + (-)-Germacrene D (rxn07463; conditional)
Farnesyldiphosphate => PPi + H+ + (+)-Germacrene A (rxn07464; conditional)
Farnesyldiphosphate => PPi + H+ + epi-Isozizaene (rxn07621; conditional)
H2O + Farnesyldiphosphate => PPi + H+ + Nerolidol (rxn11885; conditional)
Farnesyldiphosphate => PPi + H+ + Humulene (rxn12056; conditional)
Farnesyldiphosphate => PPi + H+ + gamma-Humulene (rxn12181; conditional)
Farnesyldiphosphate => PPi + H+ + Caryophyllene (rxn12182; conditional)
Farnesyldiphosphate => PPi + H+ + Longifolene (rxn12183; conditional)
Farnesyldiphosphate => PPi + H+ + Germacrene B (rxn12186; conditional)
Farnesyldiphosphate => PPi + H+ + beta-Selinene (rxn12187; conditional)
Farnesyldiphosphate => PPi + H+ + (+)-Valencene (rxn14163; conditional)
Farnesyldiphosphate => PPi + H+ + beta-Farnesene (rxn14215; conditional)
H2O + Farnesyldiphosphate => PPi + H+ + Levomenol (rxn14233; conditional)
Farnesyldiphosphate => PPi + H+ + alpha-Farnesene (rxn14294; conditional)